DDX3X: innate immunity interactions
Curated in InnateDB. Organism: Homo sapiens.

- CASP8 interacts with DDX3X (physical association). anti bait coimmunoprecipitation, epithelial cell, cervical cancer cell line, PMID 21419663
- DDX3X interacts with ELAVL1 (physical association; DDX3X rna). anti bait coimmunoprecipitation, epithelial cell, cervical cancer cell line, PMID 19322201
- DDX5 interacts with DDX3X (physical association). two hybrid, PMID 22034099; anti bait coimmunoprecipitation, epithelial cell, cervical cancer cell line, PMID 22034099
- DDX5 physically interacts with DDX3X (physical interaction). anti bait coimmunoprecipitation, PMID 22034099
- DDX58 interacts with DDX3X (physical association). anti tag coimmunoprecipitation, epithelial cell, embryonic kidney cell line, PMID 20127681
- EED interacts with DDX3X (physical association). anti bait coimmunoprecipitation, epithelial cell, prostate gland, PMID 24457600; affinity chromatography technology, PMID 24457600
- EIF3B interacts with DDX3X (physical association). anti tag coimmunoprecipitation, epithelial cell, cervical cancer cell line, PMID 18628297; coimmunoprecipitation, epithelial cell, cervical cancer cell line, PMID 18628297; affinity chromatography technology, PMID 18628297
- EIF3E interacts with DDX3X (physical association). coimmunoprecipitation, epithelial cell, cervical cancer cell line, PMID 18628297; affinity chromatography technology, PMID 18628297
- EIF4E interacts with DDX3X (physical association). pull down, epithelial cell, hepatoma cell line, PMID 17667941; anti bait coimmunoprecipitation, epithelial cell, cervical cancer cell line, PMID 17667941
- IFIH1 interacts with DDX3X (physical association). anti tag coimmunoprecipitation, epithelial cell, embryonic kidney cell line, PMID 20127681
- IKBKE interacts with DDX3X (physical association). anti bait coimmunoprecipitation, PMID 18636090; pull down, PMID 18636090; anti tag coimmunoprecipitation, PMID 18636090; affinity chromatography technology, PMID 18636090
- IKBKE interacts with DDX3X (physical association). anti tag coimmunoprecipitation, kidney cell line, PMID 18636090; pull down, kidney cell line, PMID 18636090; coimmunoprecipitation, kidney cell line, PMID 18636090; anti tag coimmunoprecipitation, hepatocyte, hepatoma cell line, PMID 20657822
- MAVS interacts with DDX3X (physical association). two hybrid, PMID 20127681; anti tag coimmunoprecipitation, epithelial cell, embryonic kidney cell line, PMID 20127681
- Phosphorylation of DDX3X by Tbk1 (phosphorylation reaction; Tbk1 as enzyme, DDX3X as enzyme target). in-gel kinase assay, kidney cell line, PMID 18583960
- RNF2 interacts with DDX3X (physical association). anti bait coimmunoprecipitation, epithelial cell, prostate gland, PMID 24457600; affinity chromatography technology, PMID 24457600
- SP1 interacts with DDX3X (physical association). pull down, epithelial cell, hepatoma cell line, PMID 16818630; anti tag coimmunoprecipitation, epithelial cell, hepatoma cell line, PMID 16818630; affinity chromatography technology, PMID 16818630
- SUZ12 interacts with DDX3X (physical association). anti bait coimmunoprecipitation, epithelial cell, prostate gland, PMID 24457600; affinity chromatography technology, PMID 24457600
- Tbk1 interacts with DDX3X (physical association). anti tag coimmunoprecipitation, kidney cell line, PMID 18583960